Defective SLC39A4 causes acrodermatitis enteropathica, zinc-deficiency type (AEZ)

Organism: Homo sapiens
Source: Reactome R-HSA-5619088

SLC39A4 encodes the human zinc transporter hZIP4 which plays an important role in cellular zinc homeostasis. Defects in SLC39A4 result in the inherited condition acrodermatitis enteropathica, zinc deficiency type (AEZ; MIM:201100), caused by the inability to absorb dietary zinc from the duodenum and jejunum. Clinical features include growth retardation, immune system dysfunction, severe dermatitis and mental disorders (Schmitt et al. 2009).
Evidence (PubMed): 19370757

Parent pathway: SLC transporter disorders

Steps:

1. Defective SLC39A4 does not transport Zn2+ from extracellular region to cytosol
Failed reaction: it does not take place, and no products form. Normal inputs: Zn2+
Location: extracellular region
Defective catalyst: SLC39A4 mutants [plasma membrane], lacking its normal zinc ion transmembrane transporter activity
SLC39A4 encodes the human zinc transporter hZIP4 which plays an important role in cellular zinc homeostasis. Defects in SLC39A4 result in the inherited condition acrodermatitis enteropathica, zinc deficiency type (AEZ; MIM:201100), caused by the inability to absorb dietary zinc from the duodenum and jejunum. Clinical features include growth retardation, immune system dysfunction, severe dermatitis and mental disorders. Mutations casuing AEZ include G512W, L549del, G330D, P200L, G526R, R95C, 1223_1227del and 968_971del (Kury et al. 2002, Wang et al. 2003, Nakano et al. 2003, Schmitt et al. 2009).
Where:
  SLC39A4 mutants = any of SLC39A4 1223_1227del, SLC39A4 Q323Qfs*25, SLC39A4 G330D, SLC39A4 G512W, SLC39A4 G526R, SLC39A4 L549del, SLC39A4 P200L, SLC39A4 R95C
  SLC39A4 1223_1227del: with Deletion of residues 1223 to 1227
  SLC39A4 Q323Qfs*25: with Replacement of residues 323 to 647 by QRGICTAPWPRCSSASARSLASCC
  SLC39A4 L549del: with Deletion of residues 549 to 549
Evidence (PubMed): 12032886, 12787121, 12068297, 19370757

Members (1): SLC39A4